Pathway figure: Metabolism of glutamine between normal cells and cancer cells
Paper: Glutamine and cancer: metabolism, immune microenvironment, and therapeutic targets. Ding Nan, et al. Cell Commun Signal. 2025;23(NA). PMC11760113, F1
Text mining of the figure suggests these Homo sapiens genes: SLC1A5, SLC7A11, SLC7A5, SLC38A2, SLC38A1, SLC25A18, GLS2, GLUD1, GOT2, GPT2

Caption: Metabolism of glutamine between normal cells and cancer cells. The glutamine transporters (SLC1A5, SLC38A1/SLC38A2, and SLC6A14) expressed on the cell membrane facilitate the transport of glutamine into the cytoplasm. Subsequently, SLC1A5 variants transport glutamine into the mitochondrial matrix, where it is converted to glutamate by GLS. Then, mitochondrial glutamate is converted to α-KG by GLUD1 or various mitochondrial transaminases (including GPT2 and GOT2). Glutamine-derived α-KG provides metabolites for the tricarboxylic acid cycle and can also support OXPHOS or reductive carboxylation pathways. Cancer cells uptake a significant amount of glutamine from plasma through protein transporters. The first and rate-limiting step of glutamine breakdown is catalyzed by GLS in the mitochondria, converting glutamine to glutamate. This enzyme exists in two forms: GLS1 and GLS2, both of which convert it into glutamate. Glutamate is further converted to α-KG by mitochondrial GLUD1 and releases ammonia. α-KG enters the TCA cycle in cancer cells and is converted back to glutamate. In cancer cells, the production of NAAG, derived from glutamine, is significantly increased, and high levels of NAAG are observed in advanced cancer. The NAAG storage cycle provides a mechanism for cancer cells to store this important metabolic product by converting glutamate generated from glutamine into NAAG and then back to glutamate. c-Myc promotes glutamine uptake by targeting the expression of glutamine transporters SLC1A5, SLC38A1, and SLC7A5. Glutamine activates mTORC1 through the SLC7A5/SLC3A2 antiporter system, leading to the efflux of glutamine out of the cell in exchange for leucine influx, a potent Rag-dependent mTORC1 activator. GLS, glutaminase; αKG, α-ketoglutarate; GLUD1, glutamate dehydrogenase 1; GOT, glutamate oxaloacetate transaminase; GPT, glutamate pyruvate transaminase; GSH, glutathione; ROS, reactive oxygen species; OXPHOS, oxidative phosphorylation; GLS1, kidney-type glutaminase; GLS2, liver-type glutaminase; NAAG, N-Acetyl-aspartyl-glutamate
